EC 1.14.13.62: 4-hydroxyquinoline 3-monooxygenase (BRENDA)
Reaction: Quinolin-4-ol + NADH + H+ + O2 = quinolin-3,4-diol + NAD+ + H2O
Class: Oxidoreductases > Acting on paired donors, with incorporation or reduction of molecular oxygen > With NADH or NADPH as one donor, and incorporation of one atom of oxygen into the other donor
Synonyms: 1H-4-Oxoquinoline monooxygenase, Oxygenase, 4(1H)-oxoquinoline 3-mono-, Quinolin-4(1H)-one 3-monooxygenase

Block, D.W.; Lingens, F. XIII. Purification and properties of 1H-4-oxoquinoline monooxygenase from Pseudomonas putida strain 33/1 (1992), Biol. Chem. Hoppe-Seyler, 373, 249-254.
Organisms: Pseudomonas putida, Pseudomonas putida 33/1
Natural substrates and products: inducible by 1H-4-oxoquinoline [Pseudomonas putida, Pseudomonas putida 33/1]
Substrates and products: 1H-4-Oxoquinoline + NADH + O2 -> 1H-3-Hydroxy-4-oxoquinoline + NAD+ + H2O [Pseudomonas putida, Pseudomonas putida 33/1]; 1H-4-Oxoquinoline + NADPH + O2 -> 1H-3-Hydroxy-4-oxoquinoline + NADP+ + H2O (50% of the activity with NADH) [Pseudomonas putida, Pseudomonas putida 33/1]
Cofactors: NADH (required as cofactor) [Pseudomonas putida]; NADPH (50% of the activity compared to NADH) [Pseudomonas putida]
Activators (+): acetone (15%, 1.2fold activation. Strong decrease in activity above 15%) [Pseudomonas putida]; ethanol (15%, 1.7fold activation. Strong decrease in activity above 15%) [Pseudomonas putida]
Inhibitors (-): 4-chloromercuribenzoate (partial inhibition) [Pseudomonas putida]; Cu2+ [Pseudomonas putida]; H2O2 [Pseudomonas putida]; Hg2+ [Pseudomonas putida]; iodoacetate (partial inhibition) [Pseudomonas putida]; Sodium dithionite [Pseudomonas putida]; Zn2+ [Pseudomonas putida]
KM: 0.025 mM for 1H-4-Oxoquinoline [Pseudomonas putida]; 0.087 mM for NADH [Pseudomonas putida]
Specific activity: 6.8 µmol/min/mg [Pseudomonas putida]
Subunits: trimer (3 * 42000, SDS-PAGE) [Pseudomonas putida]
Molecular weight: 42000 Da (3 * 42000, SDS-PAGE) [Pseudomonas putida]; 126000 Da (gel filtration) [Pseudomonas putida]
pH optimum: 7.5-8 [Pseudomonas putida]
Temperature optimum: 35 °C [Pseudomonas putida]
pH stability: 8.5 (strong inactivation above) [Pseudomonas putida]
Stability: 50% loss of enzyme activity after 96 h without additions [Pseudomonas putida]
Organic solvents: Acetone (40% loss of activity after 2 h in 15% acetone) [Pseudomonas putida]; Ethanol (stable for 2 h in 15% ethanol, 50% loss of activity after 24 h) [Pseudomonas putida]; Ethylene glycol (completely stable after 96 h in 50% ethylene glycol) [Pseudomonas putida]; 50% loss of enzyme activity after 96 h without addition of organic solvents [Pseudomonas putida]

Bott, G.; Schmidt, M.; Rommel, T.O.; Lingens, F. Microbial metabolism of quinoline and related compounds. V. Degradation of 1H-4-oxoquinoline by Pseudomonas putida 33/1 (1990), Biol. Chem. Hoppe-Seyler, 371, 999-1003.
Organisms: Pseudomonas putida, Pseudomonas putida 33/1
Substrates and products: 1H-4-Oxoquinoline + NADH + O2 -> 1H-3-Hydroxy-4-oxoquinoline + NAD+ + H2O [Pseudomonas putida, Pseudomonas putida 33/1]
Cofactors: NADH (required as cofactor) [Pseudomonas putida]